Relations of Homo sapiens SLC25A10 in Comparative Toxicogenomics Database, through Pathway Commons
Pathway Commons computed the links between genes from records about chemicals. Many just mean that two genes share a chemical or a treatment in the cited papers.

SLC25A10 has its expression controlled by INS [PMID 28628672]; NOG [PMID 27188386].
SLC25A10 has its state changed by OGA.
SLC25A10 is affected by 3-isobutyl-1-methyl-7H-xanthine [PMID 28628672]; 4,4'-sulfonyldiphenol [PMID 28628672]; Copper [PMID 20971185]; N-Nitrosopyrrolidine [PMID 32234424]; acrylamide [PMID 32763439]; aflatoxin B1 [PMID 19770486, 20106945, 22100608, 27153756]; all-trans-retinoic acid [PMID 23724009]; aristolochic acid A [PMID 33212167]; atrazine [PMID 22378314]; benzo[a]pyrene [PMID 20106945, 22228805, 32234424]; bisphenol A [PMID 21786754, 25181051, 30903817]; cadmium atom [PMID 35301059]; cisplatin [PMID 27392435]; cyclosporin A [PMID 20106945]; dexamethasone [PMID 28628672]; dioxygen [PMID 26516004]; dorsomorphin [PMID 27188386]; enzyme inhibitor [PMID 23301498]; formaldehyde [PMID 23649840]; indometacin [PMID 28628672]; obeticholic acid [PMID 27939613]; paracetamol [PMID 25704631]; sodium arsenite [PMID 25879800, 33939924, 34032870]; temozolomide [PMID 31758290]; tetrahydropalmatine [PMID 20109541].
SLC25A10 is affected by thapsigargin [PMID 22378314]; troglitazone [PMID 19140230]; tunicamycin [PMID 22378314]; urethane [PMID 28818685]; valproic acid [PMID 23179753, 26272509, 27188386, 29154799]; zidovudine [PMID 24292225].
SLC25A10 is in a complex with CAPRIN1.